One subsystem of Kluyveromyces_marxianus-GEM, a genome-scale metabolic model of Kluyveromyces marxianus: 32 reactions and 20 genes.

reaction | equation | compartment | EC | gene rule | PMID
CTP:dolichol O-phosphotransferase | CTP + dolichol => CDP + dolichyl phosphate + H+ | cytoplasm | 2.7.1.108 | SEC59 [KLMA_60419] | -
UDPglucose:dolichyl-phosphate beta-D-glucosyltransferase | dolichyl phosphate + UDP-D-glucose => dolichyl beta-D-glucosyl phosphate + UDP | cytoplasm | 2.4.1.117 | ALG5 [KLMA_70223] | -
GDPmannose:dolichyl-phosphate O-beta-D-mannosyltransferase | dolichyl phosphate + GDP-alpha-D-mannose => dolichyl D-mannosyl phosphate + GDP | cytoplasm | 2.4.1.83 | DPM1 [KLMA_40471] | -
UDP-N-acetyl-D-glucosamine:dolichyl-phosphate N-acetyl-D-glucosamine phosphotransferase | dolichyl phosphate + UDP-N-acetyl-alpha-D-glucosamine <=> G00001 + UMP | cytoplasm | 2.7.8.15 | ALG7 [KLMA_20405] | -
G00001[c]+G10610[c]<=>G00002[c]+G10619[c] | G00001 + G10610 <=> G00002 + G10619 | cytoplasm | 2.4.1.141 | ALG14 [KLMA_40126] and ALG13 [KLMA_50144] | -
G00002[c]+G10614[c]<=>G00003[c]+G10620[c] | G00002 + G10614 <=> G00003 + G10620 | cytoplasm | 2.4.1.142 | ALG1 [KLMA_80292] | -
G00003[c]+G10614[c]<=>G00004[c]+G10620[c] | G00003 + G10614 <=> G00004 + G10620 | cytoplasm | 2.4.1.132 | ALG2 [KLMA_40539] | -
G00004[c]+G10614[c]<=>G00005[c]+G10620[c] | G00004 + G10614 <=> G00005 + G10620 | cytoplasm | 2.4.1.- | ALG2 [KLMA_40539] | -
GDP-mannose:glycolipid 1,2-alpha-D-mannosyltransferase | G00005 + G10614 <=> G10526 + G10620 | cytoplasm | 2.4.1.131 | ALG11 [KLMA_80151] | -
GDP-mannose:glycolipid 1,2-alpha-D-mannosyltransferase | G10526 + G10614 <=> G00006 + G10620 | cytoplasm | 2.4.1.131 | ALG11 [KLMA_80151] | -
G00006[c]+G10617[c]<=>G10595[c]+G10622[c] | G00006 + G10617 <=> G10595 + G10622 | cytoplasm | 2.4.1.258 | ALG3 [KLMA_80379] | -
G10595[c]+G10617[c]<=>G10596[c]+G10622[c] | G10595 + G10617 <=> G10596 + G10622 | cytoplasm | 2.4.1.259 | ALG9 [KLMA_50609] | -
G10596[c]+G10617[c]<=>G10597[c]+G10622[c] | G10596 + G10617 <=> G10597 + G10622 | cytoplasm | 2.4.1.260 | ALG12 [KLMA_70199] | -
G10597[c]+G10617[c]<=>G00007[c]+G10622[c] | G10597 + G10617 <=> G00007 + G10622 | cytoplasm | 2.4.1.261 | ALG9 [KLMA_50609] | -
G00007[c]+G10618[c]<=>G10598[c]+G10622[c] | G00007 + G10618 <=> G10598 + G10622 | cytoplasm | 2.4.1.- | ALG6 [KLMA_80037] | -
G10598[c]+G10618[c]<=>G10599[c]+G10622[c] | G10598 + G10618 <=> G10599 + G10622 | cytoplasm | 2.4.1.- | ALG8 [KLMA_30269] | -
G10599[c]+G10618[c]<=>G00008[c]+G10622[c] | G10599 + G10618 <=> G00008 + G10622 | cytoplasm | 2.4.1.- | ALG10 [KLMA_60055] | -
G00008[c]+protein asparagine[c]<=>dolichyl diphosphate[c]+G00009[c] | G00008 + protein asparagine <=> dolichyl diphosphate + G00009 | cytoplasm | 2.4.1.119 | STT3 [KLMA_30378] | -
Dolichyl-diphosphate phosphohydrolase | dolichyl diphosphate + H2O => dolichyl phosphate + H+ + phosphate | cytoplasm | 3.6.1.43 | CAX4 [KLMA_50192] | -
G00009[c]+H2O[c]<=>D-glucose[c]+G00171[c] | G00009 + H2O <=> D-glucose + G00171 | cytoplasm | 3.2.1.106 | CWH41 [KLMA_20048] | -
G00010[c]+H2O[c]<=>D-glucose[c]+G00011[c] | G00010 + H2O <=> D-glucose + G00011 | cytoplasm | 3.2.1.84 | ROT2 [KLMA_20272] | -
G00011[c]+4 H2O[c]<=>4 D-mannose[c]+G00012[c] | G00011 + 4 H2O <=> 4 D-mannose + G00012 | cytoplasm | 3.2.1.113 | MNS1 [KLMA_40509] | -
CTP:dolichol O-phosphotransferase | CTP + dolichol => CDP + dolichyl phosphate + H+ | endoplasmic Reticulum | 2.7.1.108 | SEC59 [KLMA_60419] | -
UDPglucose:dolichyl-phosphate beta-D-glucosyltransferase | dolichyl phosphate + UDP-D-glucose => dolichyl beta-D-glucosyl phosphate + UDP | endoplasmic Reticulum | 2.4.1.117 | ALG5 [KLMA_70223] | -
G00171[r]+H2O[r]<=>D-glucose[r]+G00010[r] | G00171 + H2O <=> D-glucose + G00010 | endoplasmic Reticulum | 3.2.1.84 | ROT2 [KLMA_20272] | -
G00006[r]+G10617[r]<=>G10595[r]+G10622[r] | G00006 + G10617 <=> G10595 + G10622 | endoplasmic Reticulum | 2.4.1.258 | ALG3 [KLMA_80379] | -
G10595[r]+G10617[r]<=>G10596[r]+G10622[r] | G10595 + G10617 <=> G10596 + G10622 | endoplasmic Reticulum | 2.4.1.259 | ALG9 [KLMA_50609] | -
G10596[r]+G10617[r]<=>G10597[r]+G10622[r] | G10596 + G10617 <=> G10597 + G10622 | endoplasmic Reticulum | 2.4.1.260 | ALG12 [KLMA_70199] | -
G10597[r]+G10617[r]<=>G00007[r]+G10622[r] | G10597 + G10617 <=> G00007 + G10622 | endoplasmic Reticulum | 2.4.1.261 | ALG9 [KLMA_50609] | -
G10598[r]+G10618[r]<=>G10599[r]+G10622[r] | G10598 + G10618 <=> G10599 + G10622 | endoplasmic Reticulum | 2.4.1.- | ALG8 [KLMA_30269] | -
G10599[r]+G10618[r]<=>G00008[r]+G10622[r] | G10599 + G10618 <=> G00008 + G10622 | endoplasmic Reticulum | 2.4.1.- | ALG10 [KLMA_60055] | -
G00008[r]+protein asparagine[r]<=>dolichyl diphosphate[r]+G00009[r] | G00008 + protein asparagine <=> dolichyl diphosphate + G00009 | endoplasmic Reticulum | 2.4.1.119 | STT3 [KLMA_30378] | -

Genes: ALG6, CAX4, ALG5, DPM1, SEC59, ALG7, ALG14, ALG13, ALG1, ALG2, STT3, CWH41, ROT2, MNS1, ALG11, ALG3, ALG9, ALG12, ALG8, ALG10

Subsystem: N-Glycan biosynthesis